Pathway figure: CK2 signalling pathway, highlighting interactions that regulate canonical initiation
Paper: Circadian Control of Protein Synthesis. Nathan R. James, et al. Bioessays. 2024 Dec 12;47(3). PMC11848126, F4
Possible Homo sapiens genes, matched automatically to the figure's text: PDPK1, PTEN, AKT1, PER2, CRY2, CLOCK, BMAL1, EIF4G1, G3BP1, ATF4, EIF4B, EIF4A1, LARP1, TGFBR2, TGFB1, EIF3I, ELF5, EIF3J, EIF3F, EIF3G, NCK1

Caption: The CK2 signalling pathway, highlighting interactions that regulate canonical initiation. The colour scheme is the same as in Figure 2. Though they are heavily interconnected, we have separated the CK2 and mTOR pathways into separate figures for simplicity
